Pathway: LPS lipid A biosynthesis
Organism: Yersinia enterocolitica serotype O:8 / biotype 1B (strain NCTC 13174 / 8081)

Class: Bacterial outer membrane biogenesis

Member: Bifunctional protein GlmU, gene glmU (YE4204), UniProt A1JTC3, EC 2.7.7.23, 2.3.1.157
  alpha-D-glucosamine 1-phosphate + acetyl-CoA = N-acetyl-alpha-D-glucosamine 1-phosphate + CoA + H(+) [RHEA:13725]
  N-acetyl-alpha-D-glucosamine 1-phosphate + UTP + H(+) = UDP-N-acetyl-alpha-D-glucosamine + diphosphate [RHEA:13509]
  Cofactors: Mg(2+)
  Location: Cytoplasm
  Function: Catalyzes the last two sequential reactions in the de novo biosynthetic pathway for UDP-N-acetylglucosamine (UDP-GlcNAc). The C-terminal domain catalyzes the transfer of acetyl group from acetyl coenzyme A to glucosamine-1-phosphate (GlcN-1-P) to produce N-acetylglucosamine-1-phosphate (GlcNAc-1-P), which is converted into UDP-GlcNAc by the transfer of uridine 5-monophosphate (from uridine 5-triphosphate), a reaction catalyzed by the N-terminal domain.
  Evidence for the pathway: by sequence model
